Relations of Homo sapiens GBGT1 in Recon X, through Pathway Commons
These relations were computed from reaction records, so a cited paper may support only one of the underlying steps.

GBGT1 catalyses a step that follows the step catalysed by B3GALNT1 [PMID 10506200, 10993897, 12023287, 23255552]; SLC35A2 [PMID 8889805, 9010752, 9399569, 9562625, 10506200, 11784306].
GBGT1 catalyses a step that precedes the step catalysed by ENTPD4 [PMID 9556635, 10393803, 10506200, 10858452].
GBGT1 controls consumption of N-acetyl-beta-D-galactosaminyl-(1->3)-alpha-D-galactosyl-(1->4)-beta-D-galactosyl-(1->4)-beta-D-glucosylceramide [PMID 10506200, 23255552]; UDP-N-acetyl-D-galactosamine(2-) [PMID 10506200].
GBGT1 controls production of UDP(3-) [PMID 10506200, 23255552].